# FBXO8 (F-box protein 8)

Organism: Homo sapiens
Source: UbiBrowser, known E3 ligase substrates

E3 family: F-box

Substrates (3):
- GSTP1 (glutathione S-transferase pi 1): FBX8 degrades GSTP1 through ubiquitination to suppress colorectal cancer progression; PMID 31024008
- MYC (MYC proto-oncogene, bHLH transcription factor): Mechanistically, FBX8 directly bound to HIF-1alpha, CDK4 and C-myc through its Sec7 domain and led to the ubiquitin degradation of these proteins, thereby inhibiting cell cycle progression, proliferation, angiogenesis, and metastasis; PMID 32796813
- ARF6 (ARF GTPase 6): Here we show that Fbx8, an F-box protein bearing the Sec7 domain, mediates ubiquitination of Arf6; PMID 18094045
